A KEGG ortholog group

Pathways
Viral genome structure (map03230)
Virion - Ebolavirus, Lyssavirus and Morbillivirus (map03265)
Measles (map05162)

Functional classification
KEGG Orthology (KO) > Brite Hierarchies > Viral protein families > Viral proteins
Viral proteins > -ssRNA viruses > Measles virus

This ortholog is Morbillivirus matrix protein.
KEGG ortholog K19381
Symbol: M

References
Wakimoto H et al. F-actin modulates measles virus cell-cell fusion and assembly by altering the interaction between the matrix protein and the cytoplasmic tail of hemagglutinin. J Virol 87:1974-84 (2013) doi:10.1128/JVI.02371-12
